Ortholog: starch-binding domain-containing protein 1
KEGG ortholog K22267
Symbol: STBD1

Functional classification
KEGG Orthology (KO) > Brite Hierarchies > Protein families: genetic information processing > Membrane trafficking
Membrane trafficking > Autophagy > Other autophagy associated proteins > Glycophagy

Genes in model organisms
Homo sapiens (human): STBD1
Mus musculus (house mouse): Stbd1
Rattus norvegicus (rat): Stbd1
Danio rerio (zebrafish): stbd1

Cross-references
GO: 2001069 2001070
TC: 9.B.207.1

References
Bouju S et al. Molecular cloning and functional expression of a novel human gene encoding two 41-43 kDa skeletal muscle internal membrane proteins. Biochem J 335 ( Pt 3):549-56 (1998) PMID:9794794
